MNXR112934: urate,NADH:oxygen oxidoreductase (5-hydroxyisourate forming)

Reaction: NADH + urate + H(+) + O2 = (S)-5-hydroxyisourate + NAD(+) + H2O
Mass and charge balanced.
Compounds:
- NADH (MNXM10; chebi:57945), C21H27N7O14P2, charge -2, SMILES NC(=O)C1=CN([C@@H]2O[C@H](COP(=O)([O-])OP(=O)([O-])OC[C@H]3O[C@@H](N4C=NC5=C4N=CN=C5N)[C@H](O)[C@@H]3O)[C@@H](O)[C@H]2O)C=CC1
- urate (MNXM1105965; chebi:17775), C5H4N4O3, charge 0, SMILES O=C1NC(=O)C2=C(N1)NC(=O)N2
- H(+) (MNXM1; mnx:PROTON), H, charge 1, SMILES [H+]
- O2 (MNXM735438; chebi:15379), O2, charge 0, SMILES O=O
- (S)-5-hydroxyisourate (MNXM1137; metacycM:5-HYDROXYISOURATE), C5H4N4O4, charge 0, SMILES O=C1N=C2NC(=O)N[C@@]2(O)C(=O)N1
- NAD(+) (MNXM8; chebi:57540), C21H26N7O14P2, charge -1, SMILES NC(=O)C1=CC=C[N+]([C@@H]2O[C@H](COP(=O)([O-])OP(=O)([O-])OC[C@H]3O[C@@H](N4C=NC5=C4N=CN=C5N)[C@H](O)[C@@H]3O)[C@@H](O)[C@H]2O)=C1
- H2O (WATER; mnx:WATER), H2O, charge 0, SMILES [H]O[H]
EC numbers: 1.14.13.113 (FAD-dependent urate hydroxylase)

The same reaction in each source database:
- KEGG R09514 (urate,NADH:oxygen oxidoreductase (5-hydroxyisourate forming)): Urate + NADH + H+ + Oxygen <=> 5-Hydroxyisourate + NAD+ + H2O
- MetaCyc RXN-11186: urate + NADH + H+ + dioxygen => (S)-5-hydroxyisourate + NAD+ + H2O
- Rhea 27329: urate + NADH + O2 + H(+) = 5-hydroxyisourate + NAD(+) + H2O
- ModelSEED rxn16356 (urate,NADH:oxygen oxidoreductase (5-hydroxyisourate forming); FAD-dependent urate hydroxylase; FAD-dependent urate oxidase; HpxO enzyme; R09514; urate hydroxylase): NADH + O2 + H+ + Urate = H2O + NAD + 5-Hydroxyisourate
